MFS transporter, OCT family, solute carrier family 22 (organic anion/cation transporter), member 12
KEGG ortholog K08208
Symbol: SLC22A12, URAT1

Diseases:
  Renal hypouricemia (H00948)

Functional classification:
  KEGG Orthology (KO) > Brite Hierarchies > Protein families: signaling and cellular processes > Transporters
  KEGG Orthology (KO) > Brite Hierarchies > Protein families: signaling and cellular processes > Exosome
  Transporters > Solute carrier family (SLC) > SLC22: Organic cation/anion/zwitterion transporter
  Transporters > Major facilitator superfamily (MFS) > Organic acid transporters > Organic cation transporter (OCT) family
  Exosome > Exosomal proteins > Exosomal proteins of other body fluids (saliva and urine)

Genes in model organisms:
  Homo sapiens (human): SLC22A12
  Mus musculus (house mouse): Slc22a12
  Rattus norvegicus (rat): Slc22a12

Cross-references:
  GO: 0015143
  TC: 2.A.1.19.11 2.A.1.19.14

References:
  Enomoto A et al. Molecular identification of a renal urate anion exchanger that regulates blood urate levels. Nature 417:447-52 (2002) doi:10.1038/nature742
